Pathway figure: Genome-Wide Association for Sensitivity to Chronic Oxidative Stress in Drosophila melanogaster
Paper: Genome-Wide Association for Sensitivity to Chronic Oxidative Stress in Drosophila melanogaster . Katherine W. Jordan, et al. PLoS One. 2012;7(6):e38722. PMC3371005, F6
Automatic matches of the figure's words to Homo sapiens gene names (unchecked): RPS27, KLHL27, AKT1, TREH, PGK1, NLK, ANK2, PLCB1, ALDH9A1, NRCAM, PRKCE, PLCE1, RASGRP2, GRIP2, LIPG, GNA15, RPTOR, PTPRA, POLE, DGKZ, GNAQ, RASGRP1, YWHAB, LPL, HGS, EGFR, SDC1

Caption: (A) Enriched cellular genetic pathway for candidate genes from all genome wide association analyses (gray squares), allowing one missing gene (white triangles) or compound (white circles). The border colors indicate the over-represented gene ontology categories (P<0.005): axon guidance (red), synapse organization (orange), protein phosphorylation (magenta), signal transduction (dark green), inositol phosphate metabolism (yellow), phagocytosis engulfment (dark blue), regulation of cell shape (light blue), actin cytoskeleton organization (light green), and potassium ion transport (pink). Drosophila genes with human homologs are indicated in red font. (B) Enriched network for human homologs of Drosophila candidate genes (gray squares) missing no more than two consecutive genes (white triangles) or compounds (white circles). The border colors indicate the over-represented gene ontology categories (P = 0.085): Rho GTPase signaling (orange), NGF signaling (red), EGFR signaling (olive green), synaptic transmission (light green), integrin cell surface interactions (dark green), DNA replication (magenta), inositol phosphate metabolism (yellow), integration of energy metabolism (light pink), metabolism of vitamins and cofactors (dark blue), glycerolipid metabolism (light blue), and metabolism of carbohydrates (light purple).
